FARSA: innate immunity interactions
Curated in InnateDB. Organism: Homo sapiens.

Complex of 28 interactors (physical association). anti tag coimmunoprecipitation, epithelial cell, embryonic kidney cell line, PMID 21903422
Complex of 37 interactors (physical association). anti tag coimmunoprecipitation, epithelial cell, embryonic kidney cell line, PMID 21903422